Equation: a 3'-hydro-2'-hydroxy-beta-oxodihydrochalcone + UDP-alpha-D-glucose = a 3'-(beta-D-glucopyranosyl)-2'-hydroxy-beta-oxodihydrochalcone + UDP + H(+)
Left side:
- a 3'-hydro-2'-hydroxy-beta-oxodihydrochalcone [3'-hydro-2'-hydroxy-β-oxodihydrochalcone]: CHEBI:142482; formula C15H3O3R9, charge 0; SMILES *c1cc(O)c(C(=O)C(*)C(=O)c2c(*)c(*)c(*)c(*)c2*)c(*)c1*
- UDP-alpha-D-glucose [UDP-α-D-glucose(2−)]: CHEBI:58885; formula C15H22N2O17P2, charge -2; SMILES O=c1ccn([C@@H]2O[C@H](COP(=O)([O-])OP(=O)([O-])O[C@H]3O[C@H](CO)[C@@H](O)[C@H](O)[C@H]3O)[C@@H](O)[C@H]2O)c(=O)[nH]1
Right side:
- a 3'-(beta-D-glucopyranosyl)-2'-hydroxy-beta-oxodihydrochalcone [3'-(β-D-glucopyranosyl)-2'-hydroxy-β-oxodihydrochalcone]: CHEBI:142483; formula C21H13O8R9, charge 0; SMILES *c1c(*)c(*)c(C(=O)C(*)C(=O)c2c(*)c(*)c(*)c([C@@H]3O[C@H](CO)[C@@H](O)[C@H](O)[C@H]3O)c2O)c(*)c1*
- UDP [UDP(3−)]: CHEBI:58223; formula C9H11N2O12P2, charge -3; SMILES O=c1ccn([C@@H]2O[C@H](COP(=O)([O-])OP(=O)([O-])[O-])[C@@H](O)[C@H]2O)c(=O)[nH]1
- H(+) [hydron]: CHEBI:15378; formula H, charge 1; SMILES [H+]
Reaction SMILES (left to right): *C1=C(*)C(*)=C(C(=O)C(*)C(=O)C2=C(*)C(*)=C(*)C([H])=C2O)C(*)=C1*.O=C1C=CN([C@@H]2O[C@H](COP(=O)([O-])OP(=O)([O-])O[C@H]3O[C@H](CO)[C@@H](O)[C@H](O)[C@H]3O)[C@@H](O)[C@H]2O)C(=O)N1>>*C1=C(*)C(*)=C(C(=O)C(*)C(=O)C2=C(*)C(*)=C(*)C([C@@H]3O[C@H](CO)[C@@H](O)[C@H](O)[C@H]3O)=C2O)C(*)=C1*.O=C1C=CN([C@@H]2O[C@H](COP(=O)([O-])OP(=O)([O-])[O-])[C@@H](O)[C@H]2O)C(=O)N1.[H+]
Status: approved, chemically balanced.

Enzymes curated in Swiss-Prot (7 proteins, 6 organisms):
- Citrus japonica (Kumquat) (Fortunella crassifolia): UGT708G1 (A0A224AM54; physiological direction left-to-right; experimental; PMID:28370711)
- Citrus unshiu (Satsuma mandarin) (Citrus nobilis var. unshiu): UGT708G2 (A0A224AKZ9; physiological direction left-to-right; experimental; PMID:28370711)
- Fagopyrum esculentum (Common buckwheat) (Polygonum fagopyrum): UGT708C2 (A0A0A1H7N4; physiological direction left-to-right; experimental; PMID:25142187); UGT708C1 (A0A0A1HA03; physiological direction left-to-right; experimental; PMID:25142187, PMID:32699169)
- Glycine max (Soybean) (Glycine hispida): UGT708D1 (I1L3T1; physiological direction left-to-right; experimental; PMID:25979175)
- Oryza sativa subsp. indica (Rice): CGT (C3W7B0; physiological direction left-to-right; experimental; PMID:19411659)
- Oryza sativa subsp. japonica (Rice): CGT (Q5VMI0; physiological direction left-to-right; by similarity)

Literature: PMID:25142187, PMID:19411659, PMID:25979175, PMID:28370711

Enzyme classification: EC 2.4.1.360, 2-hydroxyflavanone C-glucosyltransferase
Gene Ontology function: GO:0120514 2-hydroxyflavanone C-glucosyltransferase activity
Cross-references: MetaCyc RXN-18732; KEGG R12290
Rhea entry RHEA:51504.
